# General transcription factor complex TFIIK
Organism: Saccharomyces cerevisiae S288C
Complex Portal accession: CPX-1660
Also called: TFIIK complex; Kin28p complex

Protein kinase component of transcription factor IIH (TFIIH) which phosphorylates the C-terminal domain of RNA polymerase II during transition from transcription to elongation after preinitiation complex (PIC) formation, thereby positively regulating transcription. TFIIH is essential for both basal and activated transcription, and is involved in nucleotide excision repair of damaged DNA. It is unclear whether this module has a role independent of that as a sub-complex of TFIIH.

Gene Ontology: transcription initiation from RNA polymerase II promoter (GO:0006367); RNA polymerase II carboxy-terminal domain kinase activity (GO:0008353); cyclin-dependent protein serine/threonine kinase activity (GO:0004693); TFIIK complex (GO:0070985); ATP binding (GO:0005524)

Components:
- KIN28 (Serine/threonine-protein kinase KIN28, UniProt P06242)
- CCL1 (Cyclin CCL1, UniProt P37366)
- TFB3 (RNA polymerase II transcription factor B subunit 3, UniProt Q03290)

EC: 2.7.11.23
Evidence: biological system reconstruction evidence based on inference from background scientific knowledge used in manual assertion (ECO:0005547)